Reaction: L-aspartate + Cyanophycin (multi-Larginyl-poli [L--aspartic acid]) polimer (n) + 2 ATP + L-arginine = Cyanophycin (multi-Larginyl-poli [L--aspartic acid]) polimer (n+2) + 2 ADP + 2 phosphate
Not balanced or not checked.

The same reaction in each source database:
- BiGG: 2 ADP C10H12N5O10P2 + 2 H+ + 2 Phosphate + Cyanophycin (multi-Larginyl-poli [L--aspartic acid]) polimer (n+2) = L-Arginine + L-Aspartate + 2 ATP C10H12N5O13P3 + Cyanophycin (multi-Larginyl-poli [L--aspartic acid]) polimer (n)

Names: Cyanophycin sinthetase

Source identifiers: BiGG CYPHYS
MetaNetX MNXR96981
